1-hexadecanoyl-2-(5Z,8Z,11Z,14Z-eicosatetraenoyl)-sn-glycero-3-phosphoethanolamine(in) = 1-hexadecanoyl-2-(5Z,8Z,11Z,14Z-eicosatetraenoyl)-sn-glycero-3-phosphoethanolamine(out)
Rhea reaction RHEA:46492

Left side:
- 1-hexadecanoyl-2-(5Z,8Z,11Z,14Z-eicosatetraenoyl)-sn-glycero-3-phosphoethanolamine [1-hexadecanoyl-2-(5Z,8Z,11Z,14Z-icosatetraenoyl)-sn-glycero-3-phosphoethanolamine zwitterion] (inside): CHEBI:73009; formula C41H74NO8P, charge 0; SMILES CCCCC/C=C\C/C=C\C/C=C\C/C=C\CCCC(=O)O[C@H](COC(=O)CCCCCCCCCCCCCCC)COP(=O)([O-])OCC[NH3+]
Right side:
- 1-hexadecanoyl-2-(5Z,8Z,11Z,14Z-eicosatetraenoyl)-sn-glycero-3-phosphoethanolamine [1-hexadecanoyl-2-(5Z,8Z,11Z,14Z-icosatetraenoyl)-sn-glycero-3-phosphoethanolamine zwitterion] (outside): CHEBI:73009; formula C41H74NO8P, charge 0; SMILES CCCCC/C=C\C/C=C\C/C=C\C/C=C\CCCC(=O)O[C@H](COC(=O)CCCCCCCCCCCCCCC)COP(=O)([O-])OCC[NH3+]
Reaction SMILES (left to right): CCCCC/C=C\C/C=C\C/C=C\C/C=C\CCCC(=O)O[C@H](COC(=O)CCCCCCCCCCCCCCC)COP(=O)([O-])OCC[NH3+]>>CCCCC/C=C\C/C=C\C/C=C\C/C=C\CCCC(=O)O[C@H](COC(=O)CCCCCCCCCCCCCCC)COP(=O)([O-])OCC[NH3+]
Status: approved, transport across a membrane, chemically balanced.

Enzymes curated in Swiss-Prot (2 proteins, 2 organisms):
- Mus musculus (Mouse): Pltp, Phospholipid transfer protein (P55065; physiological direction left-to-right; experimental; PMID:10079112)
- Homo sapiens (Human): PLTP, Phospholipid transfer protein (P55058; physiological direction left-to-right; by similarity)

Literature: PMID:10079112
